# FabR regulon

Organism: Acinetobacter baumannii AB0057
Source: RegPrecise 3
Regulator type: Transcription factor
Regulation mode: repressor
Size: 4 genes in 3 operons
Method: comparative genomics reconstruction; positions are relative to the first gene's start codon

Regulated operons:
- hyIII. Site: TCTATACATTTGTATTTT at -48 (score 5.1). Genes: hyIII (AB57_3363): COG1272: Predicted membrane protein hemolysin III homolog.
- desC-desB. Site: TATATACATGTGTATAAT at -449 (score 6.2). Genes: desC (AB57_2886): Flavodoxin reductases (ferredoxin-NADPH reductases) family 1; desB (AB57_2885): Acyl-CoA delta-9-desaturase, DesB.
- fabR2. Site: ATTATACACATGTATATA at -110 (score 6.2). Genes: fabR2 (AB57_2890): Unsaturated fatty acid biosythesis repressor FabR, TetR family.

Biological process: Fatty acid biosynthesis
Effector: Unsaturated acyl-CoA; Unsaturated acyl-ACP
Regulator family: TetR
Regulator locus tag: AB57_2890
Regulog: FabR - Moraxellaceae
